3,4-Quinones of Estrone and Estradiol Are the Initiators of Cancer whereas Resveratrol and N-acetylcysteine Are the Preventers
The 3,4-Quinones of Estrone and Estradiol Are the Initiators of Cancer whereas Resveratrol and N-acetylcysteine Are the Preventers. Ercole Cavalieri, et al. Int J Mol Sci. 2021 Aug;22(15):8238. PMC8347442, F1

Pathway of cancer initiation by estrogens.

Automatic matches of the figure's words to Mus musculus gene names (unchecked): E2R, oh, Cyp1b1, Comt
